# Neoplasm Recurrence, Local
Organism: Homo sapiens
Source: DisGeNet, disease

Members (37):
ALK, AR, ASXL1, CHST14, CLDN4, CREB3L4, CXCL9, DNMT3A, EGFR, ERBB2, ESR1, GNAI2, H2AX, HOXA9, IDH1, IDH2, IDO1, ISL1, ITSN2, KIT, KLK3, LIMD2, LTBP4, NBN, PAQR4, PITX3, PLAU, PTGS2, SOX2, TET2, TLK1, TPD52, TYMS, VEGFA, WNT10B, YBX1, YWHAZ